Signaling pathway for T2Rs in human cardiomyocytes
A Bitter Taste in Your Heart. Conor J. Bloxham, et al. Front Physiol. 2020;11:431. PMC7225360, F2

Potential signaling pathway for T2Rs in human cardiomyocytes.

Automatic matches of the figure's words to Homo sapiens gene names (unchecked): AKT2, AKT3, AKT1, PDE1A, PDE2A, PDE4A, PDE4D, PDE8A, PDE6B, PDE8B, PDE1C, PDE3A, PDE3B, PDE4B, PDE4C, PDE6A, PDE6C, PDE7A, PDE9A, PDE1B, PDE10A, PDE7B, PDE11A, ADCY2, ADCY3, ADCY5, ADCY6, ADCY8, ADCY9, ADCY10, ADCY4, ADCY1, ADCY7, CAMP
